Text mining of the figure suggests these Homo sapiens genes: PRICKLE2, RHOA, VANGL1, PSEN1, FZD7, NLK, PRKX, EP300, CTNNB1, CXXC4, SMAD4, APC, SMAD3, PPP2R2A, BTRC, SIAH1, PLCB4, NFATC2, PRKCA

Caption: DIANA-mirPath was used to predict the most likely molecular pathways targeted by PCR-validated DE-miRNAs in sarcoidosis PBMCs and identified the TGFβ/WNT pathway as the most likely candidate. The arrows represent activation, whereas the hammerheads represent inhibition. The molecular components of the WNT signaling pathway and their putative interactions were derived from the KEGG pathway database.
Paper: Differential Expression of MicroRNA and Predicted Targets in Pulmonary Sarcoidosis. Elliott D. Crouser, et al. Biochem Biophys Res Commun. ;417(2):886-891. PMC4041713, Figure 4
Pathway figure: Differential Expression of MicroRNA and Predicted Targets in Pulmonary Sarcoidosis
